EC 3.2.1.103: keratan-sulfate endo-1,4-beta-galactosidase (BRENDA)
Reaction: (Galbeta(1-4)GlcNAcbeta(1-3))n + H2O = (Galbeta(1-4)GlcNAcbeta(1-3))n-m + (Galbeta(1-4)GlcNAcbeta(1-3))m
Class: Hydrolases > Glycosylases > Glycosidases, i.e. enzymes that hydrolyse O- and S-glycosyl compounds
Synonyms: endo-beta-galactosidase, galactosidase, keratosulfate endo- beta-, keratan sulfate endogalactosidase, keratanase, E-beta-G
KEGG pathways: Glycosaminoglycan degradation

Protein in Citrobacter freundii: studied in [Fukuda 1975, Fukuda 1981, Nakagawa 1980, Li 1982, Ito 1986, Fukuda 1976, Fosang 2009]
Natural substrates and products in Citrobacter freundii: induced with high efficiency in culture medium containing Smith-degraded gastric mucin [Fukuda 1981]
Substrates and products in Citrobacter freundii: lacto-N-tetraitol + H2O -> sorbitol + Galbeta(1-3)GlcNAcbeta(1-3)Gal [Fukuda 1975]; lacto-N-tetraose + H2O -> glucose + Galbeta(1-3)GlcNAcbeta(1-3)Gal [Fukuda 1975, Fukuda 1981]; mucin + H2O -> GlcNAcbeta(1-3)Gal + GlcNAc-6Sbeta(1-3)Gal + resistant polymer (desialyzed pig colonic mucin) [Fukuda 1975]; A1-glycolipid + H2O -> ? [Fukuda 1981]; Ab-glycolipid + H2O -> ? [Fukuda 1981]; H1-glycolipid + H2O -> ? [Fukuda 1981]; keratan sulfate + H2O -> keratan oligosaccharides [Fukuda 1981]; lacto-N-fucopentaose I + H2O -> ? [Fukuda 1981]; lacto-N-fucopentaose II + H2O -> ? [Fukuda 1981]; lacto-N-fucopentaose III + H2O -> ? [Fukuda 1981]; lacto-N-tetraose + H2O -> ? [Fukuda 1981]; paragloboside + H2O -> ? [Fukuda 1981]; sialosylparagloboside + H2O -> ? [Fukuda 1981]; Fucalpha1-2Galbeta1-3GlcNAcbeta1-3Galbeta1-4Glc-Cer + H2O -> Fucalpha1-2Galbeta1-3GlcNAcbeta1-3Gal + Glc-Cer [Nakagawa 1980, Li 1982]; Galalpha1-3Galbeta1-4GlcNAcbeta1-3Galbeta1-4Glc-Cer + H2O -> ? [Nakagawa 1980, Li 1982, Ito 1986]; Galbeta1-3[Fucalpha1-4]GlcNAcbeta1-3Galbeta1-4Glc-Cer + H2O -> Galbeta1-3[Fucalpha1-4]GlcNAcbeta1-3Gal + Glc-Cer [Nakagawa 1980, Li 1982]; Galbeta1-4GlcNAcbeta1-3Galbeta1-3Galbeta1-4Glc-Cer + H2O -> Galbeta1-4GlcNAcbeta1-3Galbeta1-3Gal + Glc-Cer [Nakagawa 1980, Li 1982]; keratan sulfate + H2O -> keratan oligosaccharides (product: 6-O-sulfo-GlcNAcbeta1-3Gal is the major product) [Nakagawa 1980]; NeuAcalpha2-3Galbeta1-4GlcNAcbeta1-3Galbeta1-4Glc-Cer + H2O -> NeuAcalpha2-3Galbeta1-4GlcNAcbeta1-3Gal + Glc-Cer [Nakagawa 1980, Ito 1986]; polyglycosylceramides + H2O -> ? (in absence of sodium taurodeoxycholate conversion into at least three shorter-chain glycosphingolipids, in presence of sodium taurodeoxycholate conversion into glucosylceramide; product: in absence of sodium taurodeoxycholate conversion into at least three shorter-chain glycosphingolipids, in presence of sodium taurodeoxycholate conversion into glucosylceramide) [Li 1982]; keratan sulfate + H2O -> keratan oligosaccharides (from teleost skin; product: 6-O-sulfo-GlcNAcbeta1-3Gal is one of the major products) [Ito 1986]; keratan sulfate + H2O -> keratan oligosaccharides (from teleost skin; product: GlcNAcbeta1-3Gal) [Ito 1986]; neolacto-type glycosphingolipid + H2O -> glucosylceramide + ? (hydrolysis of the internal beta1,4-galactosyl linkage of various neolacto-type glycosphingolipids to produce glucosylceramides) [Ito 1986]; NeuAcalpha2-3Galbeta1-4GlcNAcbeta1-4Galbeta1-3GlcNAcbeta1-3Galbeta1-4Glc-Cer + H2O -> NeuAcalpha2-3Galbeta1-4GlcNAcbeta1-4Galbeta1-3GlcNAcbeta1-3Gal + Glc-Cer [Ito 1986]
Substrates and products in Citrobacter freundii: Gal(beta1-4)GlcNAc(beta1-3)Gal(beta1-4)sorbitol + H2O -> Gal(beta1-4)GlcNAc(beta1-3)Gal + sorbitol [Fukuda 1976]; keratan sulfate + H2O -> keratan oligosaccharides (product: 2-acetamido-2-deoxy-6-O-sulfo-beta-D-Gal-(1-3)-D-Gal + 2-acetamido-2-deoxy-6-O-sulfo-beta-D-Glc-(1-3)-6-O-sulfoD-Gal-(1-4)-2-acetamido-2-deoxy-6-O-sulfo-beta-D-Glc-(1-3)-D-Gal) [Fukuda 1976]; AB active blood group substance can be hydrolyzed only after Smith degradation [Fukuda 1976]
Inhibitors (-) in Citrobacter freundii: Ag+ (1 mM, complete inhibition) [Nakagawa 1980, Li 1982]; Cu2+ (1 mM, 30% inhibition) [Nakagawa 1980, Li 1982]; Hg2+ (1 mM, complete inhibition) [Nakagawa 1980, Li 1982]; PCMB (0.25 mM, complete inhibition) [Nakagawa 1980, Li 1982]; Zn2+ (1 mM, 30% inhibition) [Nakagawa 1980, Li 1982]
KM in Citrobacter freundii: 0.3 mM for paragloboside [Fukuda 1981]; 0.35 mM for Keratan sulfate [Fukuda 1981]; 3.91 mM for lacto-N-tetraose [Fukuda 1981]
Specific activity in Citrobacter freundii: 62.8 µmol/min/mg [Fukuda 1981]; 3.11 µmol/min/mg [Fukuda 1976]
Source tissue in Citrobacter freundii: culture medium [Nakagawa 1980, Li 1982]
Molecular weight in Citrobacter freundii: 28000 Da (gel filtration) [Nakagawa 1980, Li 1982]
pH optimum in Citrobacter freundii: 5.5-5.8 (hydrolysis of keratan sulfate from nasal cartilage or Galalpha1-3Galbeta1-4GlcNAcbeta1-3Galbeta1-4Glc-Cer) [Nakagawa 1980]; 5.5-5.8 [Li 1982]; 6 (37°C, 4 h) [Fosang 2009]
Temperature optimum in Citrobacter freundii: 37 °C (pH 6.0, 4 h) [Fosang 2009]
pH stability in Citrobacter freundii: 4 (17 h at room temperature, rapid loss of activity below) [Nakagawa 1980, Li 1982]; 4.5-5.5 (17 h at room temperature, retains 80 to 100% activity) [Nakagawa 1980]; 6 (17 h at room temperature, rapid loss of activity above) [Nakagawa 1980]; 4.5-5.5 [Li 1982]; 6 [Li 1982]
Thermal stability in Citrobacter freundii: 37 °C (1 h, 50% loss of activity, bovine serum albumin, 0.4 mg/ml, prevents inactivation) [Nakagawa 1980, Li 1982]
Storage in Citrobacter freundii: -20°C, stable for several months [Fukuda 1981]; 0°C, stable for several months [Nakagawa 1980, Li 1982]
Application in Citrobacter freundii: analysis (useful for studying the structure of glycoproteins and oligosaccharides) [Fukuda 1975, Nakagawa 1980, Li 1982]; analysis (enzyme can be useful in studying the precise structures of keratan sulfates, related glycoproteins and oligosaccharides) [Fukuda 1976]
Names used in Citrobacter freundii: E-beta-G [Fosang 2009]; endo-beta-galactosidase [Fosang 2009]

Protein in Sphingobacterium multivorum: studied in [Leng 1998, Kitamikado 1981, Kitamikado 1982, Ito 1986]
Natural substrates and products in Sphingobacterium multivorum: the enzyme is produced without induction by keratan sulfate [Kitamikado 1981, Kitamikado 1982]
Substrates and products in Sphingobacterium multivorum: keratan sulfate + H2O -> keratan oligosaccharides [Leng 1998]; keratan sulfate + H2O -> keratan oligosaccharides (from nasal carilage) [Kitamikado 1981, Kitamikado 1982]; erythroglycan + H2O -> ? [Kitamikado 1982]; Fucalpha1-2Galbeta1-3GlcNAcbeta1-3Galbeta1-4Glc + H2O -> ? [Kitamikado 1982]; Galbeta1-3GlcNAc(6-2alphaNeuAc)beta1-3Galbeta1-4Glc + H2O -> ? [Kitamikado 1982]; Galbeta1-3GlcNAcbeta1-3Galbeta1-4Glc + H2O -> ? [Kitamikado 1982]; Galbeta1-3[Fucalpha1-4]GlcNAcbeta1-3Galbeta1-4Glc + H2O -> ? [Kitamikado 1982]; Galbeta1-4GlcNAcbeta1-3Galbeta1-3Galbeta1-4Glc-Cer + H2O -> Galbeta1-4GlcNAcbeta1-3Galbeta1-3Gal + Glc-Cer [Kitamikado 1982]; Galbeta1-4GlcNAcbeta1-3Galbeta1-4Glc + H2O -> ? [Kitamikado 1982]; hydrolyzes glycoconjugates containing N-acetyllactosamine repeating units [Kitamikado 1982]; NeuAcalpha2-3Galbeta1-3GlcNAc(6-2alphaNeuAc)beta1-3Galbeta1-4Glc + H2O -> ? [Kitamikado 1982]; NeuAcalpha2-3Galbeta1-4GlcNAcbeta1-3Galbeta1-4Glc-Cer + H2O -> NeuAcalpha2-3Galbeta1-4GlcNAcbeta1-3Gal + Glc-Cer [Kitamikado 1982, Ito 1986]; NeuAcalpha2-6Galbeta1-4GlcNAcbeta1-3Galbeta1-4Glc + H2O -> ? [Kitamikado 1982]; Galalpha1-3Galbeta1-4GlcNAcbeta1-3Galbeta1-4Glc-Cer + H2O -> ? [Ito 1986]; keratan sulfate + H2O -> keratan oligosaccharides (from teleost skin; product: 6-O-sulfo-GlcNAcbeta1-3Gal is one of the major products) [Ito 1986]; keratan sulfate + H2O -> keratan oligosaccharides (from teleost skin; product: GlcNAcbeta1-3Gal) [Ito 1986]; neolacto-type glycosphingolipid + H2O -> glucosylceramide + ? (hydrolysis of the internal beta1,4-galactosyl linkage of various neolacto-type glycosphingolipids to produce glucosylceramides) [Ito 1986]; NeuAcalpha2-3Galbeta1-4GlcNAcbeta1-4Galbeta1-3GlcNAcbeta1-3Galbeta1-4Glc-Cer + H2O -> NeuAcalpha2-3Galbeta1-4GlcNAcbeta1-4Galbeta1-3GlcNAcbeta1-3Gal + Glc-Cer [Ito 1986]
Inhibitors (-) in Sphingobacterium multivorum: Ag+ [Kitamikado 1981, Kitamikado 1982]; Cu2+ [Kitamikado 1981, Kitamikado 1982]; Hg2+ [Kitamikado 1981, Kitamikado 1982]; PCMB [Kitamikado 1981, Kitamikado 1982]
Specific activity in Sphingobacterium multivorum: 44 µmol/min/mg [Kitamikado 1981]
Source tissue in Sphingobacterium multivorum: culture medium [Kitamikado 1981]
Subunits in Sphingobacterium multivorum: x * 41000, mature recombinant enzyme, SDS-PAGE [Leng 1998]; x * 43000, native enzyme, SDS-PAGE [Leng 1998]
Molecular weight in Sphingobacterium multivorum: 41000 Da (x * 41000, mature recombinant enzyme, SDS-PAGE) [Leng 1998]; 43000 Da (x * 43000, native enzyme, SDS-PAGE) [Leng 1998]; 30000 Da (gel filtration) [Kitamikado 1981, Kitamikado 1982]
pH optimum in Sphingobacterium multivorum: 6 (hydrolysis of keratan sulfate) [Kitamikado 1981, Kitamikado 1982]
pH stability in Sphingobacterium multivorum: 4 (rapid loss of activity below) [Kitamikado 1982]; 5-10 (stable) [Kitamikado 1982]; 11 (rapid loss of activity above) [Kitamikado 1982]
Storage in Sphingobacterium multivorum: 20°C, stable for at least 5 months [Kitamikado 1982]
Cloning in Sphingobacterium multivorum: expression in Escherichia coli [Leng 1998]

Protein in Bacteroides fragilis: studied in [Maaheimo 1994, Scudder 1983, Hounsell 1986, Scudder 1986]
Substrates and products in Bacteroides fragilis: no activity with Galbeta1-4GlcNAcbeta1-6Galbeta1-4GlcNAcbeta1-6(Galbeta1-3)GalNAc-ol [Maaheimo 1994]; Galbeta1-3GlcNAcbeta1-3Galbeta1-4Glc + H2O -> ? [Scudder 1983]; Galbeta1-3[Fucalpha1-4]GlcNAcbeta1-3Galbeta1-4Glc + H2O -> ? [Scudder 1983]; Galbeta1-4GlcNAcbeta1-3Galbeta1-4Glc + H2O -> ? [Scudder 1983]; keratan sulfate + H2O -> keratan oligosaccharides (from bovine cornea) [Scudder 1983]; lacto-N-neotetraosylceramide + H2O -> ? [Scudder 1983]; hydrolyzes the type 2 sequence Galbeta1-4GlcNAcbeta1-3Galbeta1-4Glc at about twice the rate of the type 1 isomer, Galbeta1-3GlcNAcbeta1-3Galbeta1-4Glc [Scudder 1983]; keratan sulfate + H2O -> keratan oligosaccharides (from bovine cornea; product: GlcNAcbeta1-3Gal + sulfated disaccharides, trisaccharides, tetrasaccharides, hexasaccharides, octasaccharides and decasaccharides based on the sequence (-3/4GlcNAcbeta1-3Galbeta1-), having 1, 3, 5, 7 and 9 sulfate groups) [Hounsell 1986]; keratan sulfate + H2O -> keratan oligosaccharides (from bovine cornea; product: more than 75% of the oligosaccharides are sulfated unbranched poly(N-acetyllactosamine) sequences, (-3/4GlcNAcbeta1-3Galbeta1-)n. SO3-beta1-3Gal accounts for almost 35% of the oligosaccharide material while 40% consists of four oligosaccharides, unbranched tetrasaccharides, hexasaccharides, octasaccharides and decasaccharides of poly(N-acetyllactosamine)type, having 3, 5, 7 and 9 sulfate residues respectively. A sulfate residue is attached to the C6 position of each N-acetylglucosamine and each internal galactose residue of the four oligosaccharides) [Scudder 1986]
Inhibitors (-) in Bacteroides fragilis: Cu2+ (1 mM, partial inhibition) [Scudder 1983]; Fe2+ (1 mM, partial inhibition) [Scudder 1983]; Galbeta1-4GlcNAcbeta1-3Gal (when assayed with lacto-N-neotetraosylceramide) [Scudder 1983]; GlcNAcbeta1-3Gal (when assayed with lacto-N-neotetraosylceramide) [Scudder 1983]; PCMB (1 mM, complete inhibition) [Scudder 1983]; Zn2+ (1 mM, partial inhibition) [Scudder 1983]
Specific activity in Bacteroides fragilis: 156 µmol/min/mg [Scudder 1983]
Molecular weight in Bacteroides fragilis: 30000 Da (gel filtration) [Scudder 1983]
pH optimum in Bacteroides fragilis: 5.7 [Scudder 1983]
Temperature optimum in Bacteroides fragilis: 55 °C [Scudder 1983]
pH stability in Bacteroides fragilis: 3.5-9 (25°C, 16 h, stable in presence of 0.2 mg of albumin per ml) [Scudder 1983]
Thermal stability in Bacteroides fragilis: 37 °C (0.003 mg/ml protein, 40% loss of activity after 30 min) [Scudder 1983]
Stability in Bacteroides fragilis: Ca2+ stabilizes [Scudder 1983]
Storage in Bacteroides fragilis: -20°C, 0.044 mg/ml protein, stable for at least 12 months [Scudder 1983]; 4°C, stable for at least 2-3 months at a protein concentration of 0.044 mg/ml protein, 20% loss of activity in 3 h at a protein concentration of 0.003 mg/ml [Scudder 1983]
Application in Bacteroides fragilis: analysis (the enzyme can be used to distinguish between GlcNAcbeta1-6Gal and GlcNAcbeta1-3Gal units within linear backbone sequences of all known types of oligo-(N-acetyllactosamino)glycans) [Maaheimo 1994]

Protein in Pseudomonas sp.: studied in [Ito 1986, Tai 1993, Kershaw-Young 2013]
Natural substrates and products in Pseudomonas sp.: keratan sulfate + H2O -> keratan oligosaccharides [Kershaw-Young 2013]
Substrates and products in Pseudomonas sp.: Galalpha1-3Galbeta1-4GlcNAcbeta1-3Galbeta1-4Glc-Cer + H2O -> ? (no activity) [Ito 1986]; keratan sulfate + H2O -> keratan oligosaccharides (from teleost skin; product: no production of GlcNAcbeta1-3Gal) [Ito 1986]; keratan sulfate + H2O -> keratan oligosaccharides (from teleost skin; product: 6-O-sulfo-GlcNAcbeta1-3Gal is one of the major products) [Ito 1986]; NeuAcalpha2-3Galbeta1-4GlcNAcbeta1-4Galbeta1-3GlcNAcbeta1-3Galbeta1-4Glc-Cer + H2O -> NeuAcalpha2-3Galbeta1-4GlcNAcbeta1-4Galbeta1-3GlcNAcbeta1-3Gal + Glc-Cer (no activity) [Ito 1986]; keratan sulfate + H2O -> keratan oligosaccharides (keratan sulfate chains from bovine articular cartilage. Presence of fucose on N-acetylglucosamine residues in keratan sulfates protects both of the adjacent unsulfated galactose residues from keratanase cleavage; product: GlcNAc(6S)beta1-3Galbeta1-4(Fucalpha1-3)GlcNAc(6S)beta1-3Galbeta1-4GlcNAc(6S)beta1-3Gal-ol + GlcNAc(6S)beta1-3Galbeta1-4(Fucalpha-3)GlcNAc(6S)beta1-3Galbeta1-4GlcNAc(6S)beta1-6(Galbeta1-33)GalNAc-ol) [Tai 1993]
Application in Pseudomonas sp.: medicine (the enzyme reduces viscosity of alpaca semen by 48%) [Kershaw-Young 2013]
Names used in Pseudomonas sp.: keratanase [Kershaw-Young 2013]

Protein in Homo sapiens: studied in [Akhtar 2008]
Substrates and products in Homo sapiens: sulfated glycosaminoglycan + H2O -> N-acetyl-D-glucosamine-6-sulfate + ? (pH 6.8) [Akhtar 2008]
pH optimum in Homo sapiens: 7.4 (predigestion for 1 h, 37°C) [Akhtar 2008]
Temperature optimum in Homo sapiens: 37 °C (predigestion for 1 h, pH 7.4) [Akhtar 2008]
Purification in Homo sapiens: gel filtration, ion-exchange chromatography [Akhtar 2008]

Protein in Escherichia coli: studied in [Fukuda 1978]
Substrates and products in Escherichia coli: glycosphingolipids + H2O -> ? (lacto-N-glycosylceramide series having the common structure R-GlcAcbeta1-3Galbeta1-4Glc(or GlcNAc) are hydrolyzed at Galbeta1-4Glc (or GlcNAC) linkages. beta-Galactosyl linkages in globo series or ganglio series of glycolipids are not hydrolyzed) [Fukuda 1978]; sialosyl substitution at the terminal galactosyl residue of lacto-N-neotetraosyl structure of paragloboside greatly enhances the hydrolyzability of the internal Galbeta1-4Glc linkage, thus producing a high yield of sialotetrasaccharide (AcNeualpha2-3Galbeta1-4GlcNAcbeta-3Gal). The Galbeta1-4GlcNAc linkage located in the middle of the repeating Galbeta1-4GlcNAc(or Glc) unit seen in H2-glycolipid or Ab-glycolipid, (R-Galbeta1-4GlcNAcbeta1-3Galbeta1-4GlcNAcbeta1-3Galbeta1-4Glc-Cer) is preferentially hydrolyzed relative to the Galbeta1-4Glc linkage directly attached to ceramide. The branched structure as is found in H3-glycolipid greatly reduces the hydrolyzability [Fukuda 1978]

References:
[Maaheimo 1994] Maaheimo, H.; Penttilä, L.; Renkonen, O. Enzyme-aided construction of medium-sized alditols of complete O-linked saccharides. The constructed hexasaccharide alditol Galbeta1-4GlcNAcbeta1-6Galbeta1-4GlcNAcbeta1-6(Galbeta1-3)GalNAc-ol resists the action of endo-beta-galactosidase from Bacteroides fragilis (1994), FEBS Lett., 349, 55-59.
[Leng 1998] Leng, L.; Zhu, A.; Zhang, Z.; Hurst, R.; Goldstein, J. Cloning, functional expression and purification of endo-beta-galactosidase from Flavobacterium keratolyticus (1998), Gene, 222, 187-194.
[Fukuda 1975] Fukuda, M.; Matsumara, G. endo-beta-Galactosidase of Escherichia freundii. Hydrolysis of pig colonic mucin and milk oligosaccharides by endoglycosidic action (1975), Biochem. Biophys. Res. Commun., 64, 465-471.
[Fukuda 1978] Fukuda, M.; Watanabe, K.; Hakomori, S.I. Release of oligosaccharides from various glycosphingolipids by endo-beta-galactosidase (1978), J. Biol. Chem., 253, 6814-6819.
[Fukuda 1981] Fukuda, M. Purification and characterization of endo-beta-galactosidase from Escherichia freundii induced by hog gastric mucin (1981), J. Biol. Chem., 256, 3900-3905.
[Nakagawa 1980] Nakagawa, H.; Yamada, T.; Chien, J.L.; Gardas, A.; Kitamikado, M.; Li, S.C.; Li, Y.T. Isolation and characterization of an endo-beta-galactosidase from a new strain of Escherichia freundii (1980), J. Biol. Chem., 255, 5955-5959.
[Kitamikado 1981] Kitamikado, M.; Ito, M.; Li, Y.T. Isolation and characterization of a keratan sulfate-degrading endo-beta-galactosidase from Flavobacterium keratolyticus (1981), J. Biol. Chem., 256, 3906-3909.
[Kitamikado 1982] Kitamikado, M.; Ito, M.; Li, Y.T. endo-beta-Galactosidase from Flavobacterium keratolyticus (1982), Methods Enzymol., 83, 619-625.
[Li 1982] Li, Y.T.; Nakagawa, H.; Kitamikado, M.; Li, S.C. endo-beta-Galactosidase from Escherichia freundii (1982), Methods Enzymol., 83, 610-619.
[Scudder 1983] Scudder, P.; Uemura, K.i.; Dolby, J.; Fukuda, M.N.; Feizi, T. Isolation and characterization of an endo-beta-galactosidase from Bacteroides fragilis (1983), Biochem. J., 213, 484-494.
[Hounsell 1986] Hounsell, E.F.; Feeney, J.; Scudder, P.; Tang, P.W.; Feizi, T. 1H-NMR studies at 500 MHz of a neutral disaccharide and sulphated di-, tetra-, hexa- and larger oligosaccharides obtained by endo-beta-galactosidase treatment of keratan sulphate (1986), Eur. J. Biochem., 157, 375-384.
[Scudder 1986] Scudder, P.; Tang, P.W.; Hounsell, E.F.; Lawson, A.M.; Mehemet, H.; Feizi, T. Isolation and characterization of sulphated oligosaccharides released from bovine corneal keratan sulphate by the action of endo-beta-galactosidase (1986), Eur. J. Biochem., 157, 365-373.
[Ito 1986] Ito, M.; Hirabayashi, Y.; Yamagata, T. Substrate specificity of endo-beta-galactosidases from Flavobacterium keratolyticus and Escherichia freundii is different from that of Pseudomonas sp. (1986), J. Biochem., 100, 773-780.
[Fukuda 1976] Fukuda, M.N.; Matsumura, G. endo-beta-Galactosidase of Escherichia freundii. Purification and endoglycosidic action on keratan sulfates, oligosaccharides, and blood group active glycoprotein (1976), J. Biol. Chem., 251, 6218-6225.
[Tai 1993] Tai, G.H.; Huckerby, T.N.; Nieduszynski, A. N.m.r. spectroscopic studies of fucose-containing oligosaccharides derived from keratanase digestion of articular cartilage keratan sulphates. Influence of fucose residues on keratanase cleavage (1993), Biochem. J., 291, 889-894.
[Akhtar 2008] Akhtar, S.; Kerr, B.C.; Hayes, A.J.; Hughes, C.E.; Meek, K.M.; Caterson, B. Immunochemical localization of keratan sulfate proteoglycans in cornea, sclera, and limbus using a keratanase-generated neoepitope monoclonal antibody (2008), Invest. Ophthalmol. Vis. Sci., 49, 2424-2431.
[Fosang 2009] Fosang, A.J.; Last, K.; Poon, C.J.; Plaas, A.H. Keratan sulphate in the interglobular domain has a microstructure that is distinct from keratan sulphate elsewhere on pig aggrecan (2009), Matrix Biol., 28, 53-61.
[Kershaw-Young 2013] Kershaw-Young, C.M.; Stuart, C.; Evans, G.; Maxwell, W.M. The effect of glycosaminoglycan enzymes and proteases on the viscosity of alpaca seminal plasma and sperm function (2013), Anim. Reprod. Sci., 138, 261-267.